Stambp: innate immunity interactions
Curated in InnateDB. Organism: Mus musculus.

GRB2 interacts with Stambp (physical association). anti tag coimmunoprecipitation, epithelial cell, cervical cancer cell line, PMID 20159979
STAM interacts with Stambp (physical association). anti tag coimmunoprecipitation, epithelial cell, cervical cancer cell line, PMID 20159979
STAM2 interacts with Stambp (physical association). anti tag coimmunoprecipitation, epithelial cell, cervical cancer cell line, PMID 20159979